fructose-1,6-diphosphate
Rattus norvegicus, Comparative Toxicogenomics Database, MeSH C029063

Interactions in context:
- [GAPDH protein co-treated with fructose-1,6-diphosphate co-treated with NAD] results in increased chemical synthesis of sodium arsenite (PMID 15788719)
- [GAPDH protein co-treated with fructose-1,6-diphosphate co-treated with NAD] results in increased reduction of sodium arsenate analog (PMID 15788719)
- heptelidic acid inhibits the reaction [[GAPDH protein co-treated with fructose-1,6-diphosphate co-treated with NAD] results in increased reduction of sodium arsenate analog] (PMID 15788719)

Effects on cell and tissue processes:
- [oxyphylla A affects canonical glycolysis] which results in increased abundance of fructose-1,6-diphosphate, in PC12 Cells (PMID 39233265)
- [Trichloroethylene affects fructose 1,6-bisphosphate metabolic process] which results in decreased abundance of fructose-1,6-diphosphate, in Amniotic Fluid (PMID 35301063)
